Relations between molecules in a Homo sapiens pathway from Biofactoid.
Pathway Commons derived these pairs by rule from the database's reactions. Any PMIDs belong to those reactions, and may not test the pair.

- Each of CUL2, CUL4A, DDB1, ELOB, ELOC, NRBP1, TSC22D3, TSC22D4 changes the state of ITM2B, ITM2C.
- Found in complexes with one another: CUL2, CUL4A, DDB1, ELOB, ELOC, NRBP1, TSC22D3, TSC22D4 [PMID 9122164, 10535940, 11739384, 12004076, 12732143, 14681455 and 62 more].

Genes (10): CUL2, CUL4A, DDB1, ELOB, ELOC, ITM2B, ITM2C, NRBP1, TSC22D3, TSC22D4

Pathway: NRBP1-Containing CRL2/CRL4A Regulates Amyloid β Production by Targeting BRI2 and BRI3 for Degradation.